Pathway: isopentenyl diphosphate biosynthesis via DXP pathway
Organism: Pseudomonas putida (strain GB-1)

Class: Isoprenoid biosynthesis

Sub-pathway: isopentenyl diphosphate from 1-deoxy-D-xylulose 5-phosphate
Step 1 of 6: 1-deoxy-D-xylulose 5-phosphate reductoisomerase, gene dxr (PputGB1_1152), UniProt B0KSA5, EC 1.1.1.267
  1-deoxy-D-xylulose 5-phosphate + NADPH + H(+) => 2-C-methyl-D-erythritol 4-phosphate + NADP(+) [RHEA:13717]
  Cofactors: Mg(2+), Mn(2+)
  Evidence for the pathway: by sequence model
Step 2 of 6: 2-C-methyl-D-erythritol 4-phosphate cytidylyltransferase, gene ispD (PputGB1_1168), UniProt B0KSC1, EC 2.7.7.60
  2-C-methyl-D-erythritol 4-phosphate + CTP + H(+) = 4-CDP-2-C-methyl-D-erythritol + diphosphate [RHEA:13429]
  Evidence for the pathway: by sequence model
Step 3 of 6: 4-diphosphocytidyl-2-C-methyl-D-erythritol kinase, gene ispE (PputGB1_0767), UniProt B0KND7, EC 2.7.1.148
  4-CDP-2-C-methyl-D-erythritol + ATP = 4-CDP-2-C-methyl-D-erythritol 2-phosphate + ADP + H(+) [RHEA:18437]
  Evidence for the pathway: by sequence model
Step 4 of 6: 2-C-methyl-D-erythritol 2,4-cyclodiphosphate synthase, gene ispF (PputGB1_1172), UniProt B0KSC5, EC 4.6.1.12
  4-CDP-2-C-methyl-D-erythritol 2-phosphate = 2-C-methyl-D-erythritol 2,4-cyclic diphosphate + CMP [RHEA:23864]
  Cofactors: a divalent metal cation
  Evidence for the pathway: by sequence model
Step 5 of 6: 4-hydroxy-3-methylbut-2-en-1-yl diphosphate synthase (flavodoxin), gene ispG (PputGB1_0896), UniProt B0KPI7, EC 1.17.7.3
  (2E)-4-hydroxy-3-methylbut-2-enyl diphosphate + oxidized [flavodoxin] + H2O + 2 H(+) = 2-C-methyl-D-erythritol 2,4-cyclic diphosphate + reduced [flavodoxin] [RHEA:43604]
  Cofactors: [4Fe-4S] cluster
  Evidence for the pathway: by sequence model
Step 6 of 6: 4-hydroxy-3-methylbut-2-enyl diphosphate reductase, gene ispH (PputGB1_0652), UniProt B0KM87, EC 1.17.7.4
  isopentenyl diphosphate + 2 oxidized [2Fe-2S]-[ferredoxin] + H2O = (2E)-4-hydroxy-3-methylbut-2-enyl diphosphate + 2 reduced [2Fe-2S]-[ferredoxin] + 2 H(+) [RHEA:24488]
  dimethylallyl diphosphate + 2 oxidized [2Fe-2S]-[ferredoxin] + H2O = (2E)-4-hydroxy-3-methylbut-2-enyl diphosphate + 2 reduced [2Fe-2S]-[ferredoxin] + 2 H(+) [RHEA:24825]
  Cofactors: [4Fe-4S] cluster
  Function: Catalyzes the conversion of 1-hydroxy-2-methyl-2-(E)-butenyl 4-diphosphate (HMBPP) into a mixture of isopentenyl diphosphate (IPP) and dimethylallyl diphosphate (DMAPP). Acts in the terminal step of the DOXP/MEP pathway for isoprenoid precursor biosynthesis.
  Evidence for the pathway: by sequence model
